EC 1.14.11.32: codeine 3-O-demethylase

Reaction catalysed:
- codeine + 2-oxoglutarate + O2 = morphine + formaldehyde + succinate + CO2
Other names: codeine O-demethylase
Comments:
- Requires Fe(2+).
- Catalyzes a step in morphine biosynthesis.
- The enzyme also catalyzes the 3-O-demethylation of thebaine to oripavine, with lower efficiency.
Class: Oxidoreductases (EC 1.-.-.-) > Acting on paired donors, with incorporation or reduction of molecular oxygen. The oxygen incorporated need not be derived from O2 (EC 1.14.-.-) > With 2-oxoglutarate as one donor, and incorporation of one atom each of oxygen into both donors (EC 1.14.11.-)
Rhea reactions: codeine + 2-oxoglutarate + O2 = morphine + formaldehyde + succinate + CO2 (RHEA:27413); thebaine + 2-oxoglutarate + O2 = oripavine + formaldehyde + succinate + CO2 (RHEA:75955)
Cofactors recorded on its proteins: L-ascorbate (1), Fe cation (1)
Pathways recorded on its proteins:
- Alkaloid biosynthesis; morphine biosynthesis (1)

Swiss-Prot proteins (1 in 1 organisms):
- Papaver somniferum (Opium poppy): CODM (D4N502)
